Enriched KEGG dopaminergic synapse pathway following perinatal nicotine exposure in DA neurons
Investigating the genetic profile of dopaminergic neurons in the VTA in response to perinatal nicotine exposure using mRNA-miRNA analyses. Renee F. Keller, et al. Sci Rep. 2018;8:13769. PMC6137108, F3

Enriched KEGG dopaminergic synapse pathway following perinatal nicotine exposure in DA neurons. KEGG’s DAergic synapse pathway describes the release of the neurotransmitter DA from the presynaptic (orange) to the postsynaptic (pink) neuron. miR-30b-5p (dark blue) was predicted to target Scn1a, a protein-coding gene involved in voltage-gated sodium channels, and had significant predicted interaction with the DAergic synapse pathway (p < 0.01). Light blue nodes are significantly downregulated DEGs in the results and yellow nodes are genes that were not detected or not significantly in the results. Genes with multiple implications have been multi-colored.

Text mining of the figure suggests these Homo sapiens genes: PRKCA, PRKCH, GNG2, GNG7, DRD2, CACNA1E, GAB4, GNG13, PPP3CA, CALML4, CALML3, AKT1, EN1, GNG12
Text mining of the figure suggests these Mus musculus genes: Prkca, Prkch, Mapk14, Mapk11, Mapk10, Gng2, Gng7, Drd2, Ie, Cacna1e, Gng13, Ppp3ca, Calml4, Calm2, Calml3, Mapk13, Mapk9, Mapk1, Akt1, En1, Drd4, Gng12, Calm3
